(GalNAc)1(GlcNAc)1(Ser/Thr)1 (cpd21526) in ModelSEED biochemistry

KEGG G00031

Formed in:
- UDP-N-acetylglucosamine + Tn antigen <=> UDP + (GalNAc)1(GlcNAc)1(Ser/Thr)1 (rxn39523)
Consumed in:
- UDP-galactose + (GalNAc)1(GlcNAc)1(Ser/Thr)1 <=> UDP + (Gal)1(GalNAc)1(GlcNAc)1(Ser/Thr)1 (rxn39844)